Increase, Mitochondrial dysfunction leads to Urothelial cell injury/death
Key event relationship 3150, AOP-Wiki
Upstream event: Increase, Mitochondrial dysfunction
Downstream event: Urothelial cell injury/death

Part of:
- AOP for urothelial carcinogenesis due to chemical cytotoxicity by mitochondrial impairment (AOP 335)